Relations of Homo sapiens MYOZ2 in Comparative Toxicogenomics Database, through Pathway Commons
This database curates links between chemicals and genes. Its gene-to-gene pairs are inferred by rule, often only because both genes are linked to the same chemical, so the cited papers may not show a direct effect.

MYOZ2 is affected by 4,4'-sulfonyldiphenol [PMID 31601247]; CGP 52608 [PMID 28238834]; N(alpha)-methyl-L-tryptophan [PMID 31054353]; O-methyleugenol [PMID 32234424]; all-trans-retinoic acid [PMID 23724009]; benzo[a]pyrene diol epoxide I [PMID 20382639]; bisphenol A [PMID 37567409]; bisphenol F [PMID 31601247]; doxorubicin [PMID 29803840]; perfluorohexanesulfonic acid [PMID 25812627, 37315490]; perfluorononanoic acid [PMID 25812627]; rotenone [PMID 29955902]; trichostatin A [PMID 26705709]; triclosan [PMID 30510588]; valproic acid [PMID 29154799].
MYOZ2 is in a complex with RORA.